Organism: Arabidopsis thaliana
Source: PlantRegMap (part 2 of 2)

- AT3G29680, HXXXD-type acyl-transferase family protein: ChIP-seq (seedling)
- AT3G43960, Cysteine proteinases superfamily protein: ChIP-seq (seedling)
- AT3G44050, P-loop containing nucleoside triphosphate hydrolases superfamily protein: ChIP-seq (seedling)
- AT3G44510, alpha/beta-Hydrolases superfamily protein: ChIP-seq (seedling)
- AT3G44590, 60S acidic ribosomal protein family: ChIP-seq (seedling)
- AT3G44820, Phototropic-responsive NPH3 family protein: ChIP-seq (seedling)
- AT3G44850, Protein kinase superfamily protein: ChIP-seq (seedling)
- FAMT (AT3G44860), farnesoic acid carboxyl-O-methyltransferase: ChIP-seq (seedling)
- AT3G44870, S-adenosyl-L-methionine-dependent methyltransferases superfamily protein: ChIP-seq (seedling)
- VPS24.2 (AT3G45000), SNF7 family protein: ChIP-seq (seedling)
- AT3G45050, uncharacterized protein: ChIP-seq (seedling)
- AT3G45090, P-loop containing nucleoside triphosphate hydrolases superfamily protein: ChIP-seq (seedling)
- AT3G45410, Concanavalin A-like lectin protein kinase family protein: ChIP-seq (seedling)
- AT3G45620, Transducin/WD40 repeat-like superfamily protein: ChIP-seq (seedling)
- EXLA1 (AT3G45970), expansin-like A1: ChIP-seq (seedling)
- AT3G46210, Ribosomal protein S5 domain 2-like superfamily protein: ChIP-seq (seedling)
- HSP17.4 (AT3G46230), heat shock protein 17.4: ChIP-seq (seedling)
- AT3G46270, receptor protein kinase-like protein: ChIP-seq (seedling)
- AT3G46280, kinase-like protein: ChIP-seq (seedling)
- MEE39 (AT3G46330), Leucine-rich repeat protein kinase family protein: ChIP-seq (seedling)
- AT3G46770, AP2/B3-like transcriptional factor family protein: ChIP-seq (seedling)
- AT3G46810, Cysteine/Histidine-rich C1 domain family protein: ChIP-seq (seedling)
- AT3G46890, maternal effect embryo arrest protein: ChIP-seq (seedling)
- AT3G47020, F-box and associated interaction domains-containing protein: ChIP-seq (seedling)
- AT3G47210, hypothetical protein (DUF247): ChIP-seq (seedling)
- AT3G47836, uncharacterized protein: ChIP-seq (seedling)
- AT3G48400, Cysteine/Histidine-rich C1 domain family protein: ChIP-seq (seedling)
- AT3G48440, Zinc finger C-x8-C-x5-C-x3-H type family protein: ChIP-seq (seedling)
- AT3G48540, Cytidine/deoxycytidylate deaminase family protein: ChIP-seq (seedling)
- CSR1 (AT3G48560), chlorsulfuron/imidazolinone resistant 1: ChIP-seq (seedling)
- CDC2 (AT3G48750), cell division control 2: ChIP-seq (seedling)
- AT3G49410, Transcription factor IIIC, subunit 5: ChIP-seq (seedling)
- RDR6 (AT3G49500), RNA-dependent RNA polymerase 6: ChIP-seq (seedling)
- AT3G49910, Translation protein SH3-like family protein: ChIP-seq (seedling)
- AT3G50190, transmembrane protein, putative (DUF247): ChIP-seq (seedling)
- AT3G50370, uncharacterized protein: ChIP-seq (seedling)
- AT3G50682: ChIP-seq (seedling)
- PAD1 (AT3G51260), 20S proteasome alpha subunit PAD1: ChIP-seq (seedling)
- AT3G51280, Tetratricopeptide repeat (TPR)-like superfamily protein: ChIP-seq (seedling)
- SSL4 (AT3G51420), strictosidine synthase-like 4: ChIP-seq (seedling)
- AT3G51470, Protein phosphatase 2C family protein: ChIP-seq (seedling)
- AT3G51640, stress response NST1-like protein: ChIP-seq (seedling)
- AT3G51650, stress response NST1-like protein: ChIP-seq (seedling)
- BZIP24 (AT3G51960), basic leucine zipper 24: ChIP-seq (seedling)
- AT3G51990, Protein kinase superfamily protein: ChIP-seq (seedling)
- SEX4 (AT3G52180), dual specificity protein phosphatase (DsPTP1) family protein: ChIP-seq (seedling)
- LTA3 (AT3G52200), Dihydrolipoamide acetyltransferase, long form protein: ChIP-seq (seedling)
- AT3G52302: ChIP-seq (seedling)
- AT3G52630, Nucleic acid-binding, OB-fold-like protein: ChIP-seq (seedling)
- AT3G52870, IQ calmodulin-binding motif family protein: ChIP-seq (seedling)
- AT3G52905, Polynucleotidyl transferase, ribonuclease H-like superfamily protein: ChIP-seq (seedling)
- AT3G53010, carbohydrate esterase, putative (DUF303): ChIP-seq (seedling)
- STV1 (AT3G53020), Ribosomal protein L24e family protein: ChIP-seq (seedling)
- AT3G53650, Histone superfamily protein: ChIP-seq (seedling)
- RPB5E (AT3G54490), RNA polymerase II fifth largest subunit, E: ChIP-seq (seedling)
- CDT1B (AT3G54710), CDT1-like protein B: ChIP-seq (seedling)
- AT3G54750, downstream neighbor of Son: ChIP-seq (seedling)
- PUB14 (AT3G54850), plant U-box 14: ChIP-seq (seedling)
- CXIP1 (AT3G54900), CAX interacting protein 1: ChIP-seq (seedling)
- PDIL1-3 (AT3G54960), PDI-like 1-3: ChIP-seq (seedling)
- SAP130a (AT3G55200), Cleavage and polyadenylation specificity factor (CPSF) A subunit protein: ChIP-seq (seedling)
- PDE329 (AT3G55250), calcium homeostasis regulator: ChIP-seq (seedling)
- HEXO1 (AT3G55260), beta-hexosaminidase 1: ChIP-seq (seedling)
- AT3G55690, uncharacterized protein: ChIP-seq (seedling)
- AT3G55960, Haloacid dehalogenase-like hydrolase (HAD) superfamily protein: ChIP-seq (seedling)
- AT3G56290, potassium transporter: ChIP-seq (seedling)
- AT3G56870, uncharacterized protein: ChIP-seq (seedling)
- AT3G56920, DHHC-type zinc finger family protein: ChIP-seq (seedling)
- SDP1-LIKE (AT3G57140), sugar-dependent 1-like protein: ChIP-seq (seedling)
- BPG2 (AT3G57180), P-loop containing nucleoside triphosphate hydrolases superfamily protein: ChIP-seq (seedling)
- PrfB3 (AT3G57190), peptide chain release factor: ChIP-seq (seedling)
- EIF3E (AT3G57290), eukaryotic translation initiation factor 3E: ChIP-seq (seedling)
- INO80 (AT3G57300), DNA helicase INO80-like protein: ChIP-seq (seedling)
- AT3G57420, transmembrane protein, putative (DUF288): ChIP-seq (seedling)
- AT3G57570, ARM repeat superfamily protein: ChIP-seq (seedling)
- PDCB5 (AT3G58100), plasmodesmata callose-binding protein 5: ChIP-seq (seedling)
- AT3G58180, ARM repeat superfamily protein: ChIP-seq (seedling)
- AT3G58470, nucleic acid binding / methyltransferase: ChIP-seq (seedling)
- AT3G58540, uncharacterized protein: ChIP-seq (seedling)
- AT3G58610, ketol-acid reductoisomerase: ChIP-seq (seedling)
- AT3G58700, Ribosomal L5P family protein: ChIP-seq (seedling)
- AT3G59130, Cysteine/Histidine-rich C1 domain family protein: ChIP-seq (seedling)
- AT3G59190, F-box/RNI-like superfamily protein: ChIP-seq (seedling)
- AT3G59780, Rhodanese/Cell cycle control phosphatase superfamily protein: ChIP-seq (seedling)
- AT3G60050, Pentatricopeptide repeat (PPR) superfamily protein: ChIP-seq (seedling)
- AT3G60060, NAD(P)-binding Rossmann-fold superfamily protein: ChIP-seq (seedling)
- AT3G61010, Ferritin/ribonucleotide reductase-like family protein: ChIP-seq (seedling)
- AT3G61410, U-box kinase family protein: ChIP-seq (seedling)
- SYP73 (AT3G61450), syntaxin of plants 73: ChIP-seq (seedling)
- AT3G61520, Pentatricopeptide repeat (PPR) superfamily protein: ChIP-seq (seedling)
- GLP10 (AT3G62020), germin-like protein 10: ChIP-seq (seedling)
- AT3G62220, Protein kinase superfamily protein: ChIP-seq (seedling)
- DAF1 (AT3G62230), F-box family protein: ChIP-seq (seedling)
- UBQ5 (AT3G62250), ubiquitin 5: ChIP-seq (seedling)
- AT3G62280, GDSL-like Lipase/Acylhydrolase superfamily protein: ChIP-seq (seedling)
- ARFA1E (AT3G62290), ADP-ribosylation factor A1E: ChIP-seq (seedling)
- CP12-2 (AT3G62410), CP12 domain-containing protein 2: ChIP-seq (seedling)
- AT3G62810, complex 1 family protein / LVR family protein: ChIP-seq (seedling)
- APG3 (AT3G62910), Peptide chain release factor 1: ChIP-seq (seedling)
- AT3G63270, nuclease: ChIP-seq (seedling)
- NEK4 (AT3G63280), NIMA-related kinase 4: ChIP-seq (seedling)
- BIL4 (AT3G63310), Bax inhibitor-1 family protein: ChIP-seq (seedling)
- AT4G00090, Transducin/WD40 repeat-like superfamily protein: ChIP-seq (seedling)
- AT4G00290, Mechanosensitive ion channel protein: ChIP-seq (seedling)
- ANTR2 (AT4G00370), Major facilitator superfamily protein: ChIP-seq (seedling)
- GPAT8 (AT4G00400), glycerol-3-phosphate acyltransferase 8: ChIP-seq (seedling)
- QUA3 (AT4G00740), S-adenosyl-L-methionine-dependent methyltransferases superfamily protein: ChIP-seq (seedling)
- AT4G00840, DHHC-type zinc finger family protein: ChIP-seq (seedling)
- AT4G00895, ATPase, F1 complex, OSCP/delta subunit protein: ChIP-seq (seedling)
- CIP4.1 (AT4G00930), COP1-interacting protein 4.1: ChIP-seq (seedling)
- AT4G00975, ncRNA: ChIP-seq (seedling)
- EXPA17 (AT4G01630), expansin A17: ChIP-seq (seedling)
- CRK (AT4G01710), ARP2/3 complex 16 kDa subunit (p16-Arc): ChIP-seq (seedling)
- AT4G01740, Cysteine/Histidine-rich C1 domain family protein: ChIP-seq (seedling)
- RGXT2 (AT4G01750), rhamnogalacturonan xylosyltransferase 2: ChIP-seq (seedling)
- AT4G01897, dihydroorotate dehydrogenase: ChIP-seq (seedling)
- SWN (AT4G02020), SET domain-containing protein: ChIP-seq (seedling)
- GATL6 (AT4G02130), galacturonosyltransferase 6: ChIP-seq (seedling)
- BZO2H1 (AT4G02640), bZIP transcription factor family protein: ChIP-seq (seedling)
- PSAD-1 (AT4G02770), photosystem I subunit D-1: ChIP-seq (seedling)
- AT4G02800, GRIP/coiled-coil protein: ChIP-seq (seedling)
- AOP1 (AT4G03070), 2-oxoglutarate (2OG) and Fe(II)-dependent oxygenase superfamily protein: ChIP-seq (seedling)
- AT4G03100, Rho GTPase activating protein with PAK-box/P21-Rho-binding domain-containing protein: ChIP-seq (seedling)
- Tic20-IV (AT4G03320), translocon at the inner envelope membrane of chloroplasts 20-IV: ChIP-seq (seedling)
- AT4G04480, F-box protein with a domain protein: ChIP-seq (seedling)
- AT4G04670, Met-10+ like family protein / kelch repeat-containing protein: ChIP-seq (seedling)
- AT4G04940, transducin family protein / WD-40 repeat family protein: ChIP-seq (seedling)
- CRK25 (AT4G05200), cysteine-rich RLK (RECEPTOR-like protein kinase) 25: ChIP-seq (seedling)
- MFDX1 (AT4G05450), mitochondrial ferredoxin 1: ChIP-seq (seedling)
- PCN (AT4G07410), Transducin family protein / WD-40 repeat family protein: ChIP-seq (seedling)
- ORP1C (AT4G08180), OSBP(oxysterol binding protein)-related protein 1C: ChIP-seq (seedling)
- UMAMIT20 (AT4G08290), nodulin MtN21 /EamA-like transporter family protein: ChIP-seq (seedling)
- AT4G08960, phosphotyrosyl phosphatase activator (PTPA) family protein: ChIP-seq (seedling)
- AT4G09060, uncharacterized protein: ChIP-seq (seedling)
- AT4G09130, RING/U-box superfamily protein: ChIP-seq (seedling)
- AT4G10720, Ankyrin repeat family protein: ChIP-seq (seedling)
- AT4G10950, SGNH hydrolase-type esterase superfamily protein: ChIP-seq (seedling)
- AT4G11350, transferring glycosyl group transferase (DUF604): ChIP-seq (seedling)
- HAP2 (AT4G11720), hapless 2: ChIP-seq (seedling)
- AT4G11990, Cell cycle regulated microtubule associated protein: ChIP-seq (seedling)
- WRKY19 (AT4G12020), protein kinase family protein: ChIP-seq (seedling)
- CYP706A7 (AT4G12330), cytochrome P450, family 706, subfamily A, polypeptide 7: ChIP-seq (seedling)
- ORC1B (AT4G12620), origin of replication complex 1B: ChIP-seq (seedling)
- AT4G12735, uncharacterized protein: ChIP-seq (seedling)
- YUC2 (AT4G13260), Flavin-binding monooxygenase family protein: ChIP-seq (seedling)
- AT4G13710, Pectin lyase-like superfamily protein: ChIP-seq (seedling)
- RALFL31 (AT4G13950), ralf-like 31: ChIP-seq (seedling)
- AT4G14000, Putative methyltransferase family protein: ChIP-seq (seedling)
- AT4G14230, CBS domain protein with a domain protein (DUF21): ChIP-seq (seedling)
- AT4G14310, Transducin/WD40 repeat-like superfamily protein: ChIP-seq (seedling)
- AT4G14695, Uncharacterized protein family (UPF0041): ChIP-seq (seedling)
- PPD1 (AT4G14713), TIFY domain/Divergent CCT motif family protein: ChIP-seq (seedling)
- AO1 (AT4G14940), amine oxidase 1: ChIP-seq (seedling)
- AT4G14980, Cysteine/Histidine-rich C1 domain family protein: ChIP-seq (seedling)
- AT4G15140, uncharacterized protein: ChIP-seq (seedling)
- BAM5 (AT4G15210), beta-amylase 5: ChIP-seq (seedling)
- AT4G15240, glycosyltransferase (DUF604): ChIP-seq (seedling)
- AT4G15770, RNA binding protein: ChIP-seq (seedling)
- AT4G15810, P-loop containing nucleoside triphosphate hydrolases superfamily protein: ChIP-seq (seedling)
- AT4G15820, ABC subfamily C protein: ChIP-seq (seedling)
- AT4G16050, Aminotransferase-like, plant mobile domain family protein: ChIP-seq (seedling)
- AT4G17245, RING/U-box superfamily protein: ChIP-seq (seedling)
- NS1 (AT4G17300), Class II aminoacyl-tRNA and biotin synthetases superfamily protein: ChIP-seq (seedling)
- LIL3:1 (AT4G17600), Chlorophyll A-B binding family protein: ChIP-seq (seedling)
- AT4G18205, Nucleotide-sugar transporter family protein: ChIP-seq (seedling)
- SS4 (AT4G18240), starch synthase 4: ChIP-seq (seedling)
- AT4G18670, Leucine-rich repeat (LRR) family protein: ChIP-seq (seedling)
- RLP51 (AT4G18760), receptor like protein 51: ChIP-seq (seedling)
- NRAMP5 (AT4G18790), NRAMP metal ion transporter family protein: ChIP-seq (seedling)
- AT4G19010, AMP-dependent synthetase and ligase family protein: ChIP-seq (seedling)
- CMT2 (AT4G19020), chromomethylase 2: ChIP-seq (seedling)
- CYP707A1 (AT4G19230), cytochrome P450, family 707, subfamily A, polypeptide 1: ChIP-seq (seedling)
- AT4G19985, Acyl-CoA N-acyltransferases (NAT) superfamily protein: ChIP-seq (seedling)
- AT4G20340, Transcription factor TFIIE, alpha subunit: ChIP-seq (seedling)
- AT4G20720, dentin sialophosphoprotein-like protein: ChIP-seq (seedling)
- HEN1 (AT4G20910), double-stranded RNA binding protein-related / DsRBD protein-like protein: ChIP-seq (seedling)
- ATERDJ2B (AT4G21180), DnaJ / Sec63 Brl domains-containing protein: ChIP-seq (seedling)
- CRK29 (AT4G21410), cysteine-rich RLK (RECEPTOR-like protein kinase) 29: ChIP-seq (seedling)
- SPHK2 (AT4G21534), Diacylglycerol kinase family protein: ChIP-seq (seedling)
- MSRB7 (AT4G21830), methionine sulfoxide reductase B7: ChIP-seq (seedling)
- AT4G22280, F-box/RNI-like superfamily protein: ChIP-seq (seedling)
- CRK11 (AT4G23190), cysteine-rich RLK (RECEPTOR-like protein kinase) 11: ChIP-seq (seedling)
- DIC2 (AT4G24570), dicarboxylate carrier 2: ChIP-seq (seedling)
- AT4G24790, AAA-type ATPase family protein: ChIP-seq (seedling)
- AT4G24830, arginosuccinate synthase family: ChIP-seq (seedling)
- ATGP4 (AT4G24990), Ubiquitin family protein: ChIP-seq (seedling)
- DREB1A (AT4G25480), dehydration response element B1A: ChIP-seq (seedling)
- XTH14 (AT4G25820), xyloglucan endotransglucosylase/hydrolase 14: ChIP-seq (seedling)
- AT4G26480, RNA-binding KH domain-containing protein: ChIP-seq (seedling)
- AT4G26600, S-adenosyl-L-methionine-dependent methyltransferases superfamily protein: ChIP-seq (seedling)
- AT4G26770, Phosphatidate cytidylyltransferase family protein: ChIP-seq (seedling)
- AT4G27020, inositol-1,4,5-trisphosphate 5-phosphatase: ChIP-seq (seedling)
- AT4G27270, Quinone reductase family protein: ChIP-seq (seedling)
- PRA1.H (AT4G27540), prenylated RAB acceptor 1.H: ChIP-seq (seedling)
- BGLU9 (AT4G27820), beta glucosidase 9: ChIP-seq (seedling)
- AT4G27880, Protein with RING/U-box and TRAF-like domain: ChIP-seq (seedling)
- AT4G28180, uncharacterized protein: ChIP-seq (seedling)
- AT4G28260, acyl-UDP-N-acetylglucosamine O-acyltransferase: ChIP-seq (seedling)
- AAC3 (AT4G28390), ADP/ATP carrier 3: ChIP-seq (seedling)
- AT4G28830, S-adenosyl-L-methionine-dependent methyltransferases superfamily protein: ChIP-seq (seedling)
- AT4G29000, Tesmin/TSO1-like CXC domain-containing protein: ChIP-seq (seedling)
- AT4G29400, oxidoreductase/transition metal ion-binding protein (DUF3531): ChIP-seq (seedling)
- AT4G29570, Cytidine/deoxycytidylate deaminase family protein: ChIP-seq (seedling)
- AT4G29850, transmembrane protein (DUF872): ChIP-seq (seedling)
- AT4G30010, ATP-dependent RNA helicase: ChIP-seq (seedling)
- AT4G30650, Low temperature and salt responsive protein family: ChIP-seq (seedling)
- AT4G30680, Initiation factor eIF-4 gamma, MA3: ChIP-seq (seedling)
- AT4G31330, transmembrane protein, putative (Protein of unknown function, DUF599): ChIP-seq (seedling)
- AT4G31360, selenium binding protein: ChIP-seq (seedling)
- AT4G31615, Transcriptional factor B3 family protein: ChIP-seq (seedling)
- TAFII15 (AT4G31720), TBP-associated factor II 15: ChIP-seq (seedling)
- AT4G31810, ATP-dependent caseinolytic (Clp) protease/crotonase family protein: ChIP-seq (seedling)
- MIR156c (AT4G31877), ncRNA: ChIP-seq (seedling)
- AT4G32378: ChIP-seq (seedling)
- TIFY8 (AT4G32570), TIFY domain protein 8: ChIP-seq (seedling)
- ADR1-L1 (AT4G33300), ADR1-like 1: ChIP-seq (seedling)
- AT4G33355, Bifunctional inhibitor/lipid-transfer protein/seed storage 2S albumin superfamily protein: ChIP-seq (seedling)
- AT4G33400, Vacuolar import/degradation, Vid27-related protein: ChIP-seq (seedling)
- SPPL1 (AT4G33410), SIGNAL PEPTIDE PEPTIDASE-LIKE 1: ChIP-seq (seedling)
- AT4G33467, uncharacterized protein: ChIP-seq (seedling)
- AT4G33620, Cysteine proteinases superfamily protein: ChIP-seq (seedling)
- AT4G33730, CAP (Cysteine-rich secretory proteins, Antigen 5, and Pathogenesis-related 1 protein) superfamily protein: ChIP-seq (seedling)
- FUC95A (AT4G34260), 1,2-alpha-L-fucosidase: ChIP-seq (seedling)
- MRL1 (AT4G34830), Pentatricopeptide repeat (PPR) superfamily protein: ChIP-seq (seedling)
- AT4G35380, SEC7-like guanine nucleotide exchange family protein: ChIP-seq (seedling)
- AT4G35540, POLLEN-EXPRESSED TRANSCRIPTION FACTOR 2: ChIP-seq (seedling)
- AT4G35610, zinc finger (C2H2 type) family protein: ChIP-seq (seedling)
- DAZ3 (AT4G35700), zinc finger (C2H2 type) family protein: ChIP-seq (seedling)
- AT4G35725, uncharacterized protein: ChIP-seq (seedling)
- AT4G35730, Regulator of Vps4 activity in the MVB pathway protein: ChIP-seq (seedling)
- AT4G35980, uncharacterized protein: ChIP-seq (seedling)
- AT4G35985, Senescence/dehydration-associated protein-like protein: ChIP-seq (seedling)
- ARO3 (AT4G36030), armadillo repeat only 3: ChIP-seq (seedling)
- SAUR9 (AT4G36110), SAUR-like auxin-responsive protein family: ChIP-seq (seedling)
- AT4G36150, Disease resistance protein (TIR-NBS-LRR class) family: ChIP-seq (seedling)
- ALDH3F1 (AT4G36250), aldehyde dehydrogenase 3F1: ChIP-seq (seedling)
- AT4G36580, AAA-type ATPase family protein: ChIP-seq (seedling)
- AT4G36820, calcium uniporter (DUF607): ChIP-seq (seedling)
- AT4G37130, hydroxyproline-rich glycoprotein family protein: ChIP-seq (seedling)
- CYP81D3 (AT4G37340), cytochrome P450, family 81, subfamily D, polypeptide 3: ChIP-seq (seedling)
- CYP81F3 (AT4G37400), cytochrome P450, family 81, subfamily F, polypeptide 3: ChIP-seq (seedling)
- SHM1 (AT4G37930), serine transhydroxymethyltransferase 1: ChIP-seq (seedling)
- FRS5 (AT4G38180), FAR1-related sequence 5: ChIP-seq (seedling)
- EXPA20 (AT4G38210), expansin A20: ChIP-seq (seedling)
- AT4G38330, hemolysin-III integral membrane-like protein: ChIP-seq (seedling)
- AT4G38540, FAD/NAD(P)-binding oxidoreductase family protein: ChIP-seq (seedling)
- AT4G39230, NmrA-like negative transcriptional regulator family protein: ChIP-seq (seedling)
- AT4G39530, Tetratricopeptide repeat (TPR)-like superfamily protein: ChIP-seq (seedling)
- AT4G39550, Galactose oxidase/kelch repeat superfamily protein: ChIP-seq (seedling)
- AT4G39570, Galactose oxidase/kelch repeat superfamily protein: ChIP-seq (seedling)
- AT4G39590, Galactose oxidase/kelch repeat superfamily protein: ChIP-seq (seedling)
- AT4G39600, Galactose oxidase/kelch repeat superfamily protein: ChIP-seq (seedling)
- EMB2453 (AT4G39620), Tetratricopeptide repeat (TPR)-like superfamily protein: ChIP-seq (seedling)
- PnsL4 (AT4G39710), FK506-binding protein 16-2: ChIP-seq (seedling)
- CYP79B2 (AT4G39950), cytochrome P450, family 79, subfamily B, polypeptide 2: ChIP-seq (seedling)
- AT4G40080, ENTH/ANTH/VHS superfamily protein: ChIP-seq (seedling)
- AT5G01030, enolase, putative (DUF3527): ChIP-seq (seedling)
- AT5G01420, Glutaredoxin family protein: ChIP-seq (seedling)
- AT5G01910, myelin transcription factor: ChIP-seq (seedling)
- AT5G01950, Leucine-rich repeat protein kinase family protein: ChIP-seq (seedling)
- PCS1 (AT5G02190), Eukaryotic aspartyl protease family protein: ChIP-seq (seedling)
- AT5G02530, RNA-binding (RRM/RBD/RNP motifs) family protein: ChIP-seq (seedling)
- AT5G02570, Histone superfamily protein: ChIP-seq (seedling)
- AT5G02830, Tetratricopeptide repeat (TPR)-like superfamily protein: ChIP-seq (seedling)
- LCL1 (AT5G02840), LHY/CCA1-like 1: ChIP-seq (seedling)
- IMPA-9 (AT5G03070), importin alpha isoform 9: ChIP-seq (seedling)
- AT5G03350, Legume lectin family protein: ChIP-seq (seedling)
- AT5G03450, Transducin/WD40 repeat-like superfamily protein: ChIP-seq (seedling)
- CDC25 (AT5G03455), Rhodanese/Cell cycle control phosphatase superfamily protein: ChIP-seq (seedling)
- PTL (AT5G03680), Duplicated homeodomain-like superfamily protein: ChIP-seq (seedling)
- EMB175 (AT5G03800), Pentatricopeptide repeat (PPR) superfamily protein: ChIP-seq (seedling)
- AT5G03970, F-box associated ubiquitination effector family protein: ChIP-seq (seedling)
- AT5G05010, clathrin adaptor complexes medium subunit family protein: ChIP-seq (seedling)
- AT5G05200, Protein kinase superfamily protein: ChIP-seq (seedling)
- AT5G05310, TLC ATP/ADP transporter: ChIP-seq (seedling)
- AT5G05320, FAD/NAD(P)-binding oxidoreductase family protein: ChIP-seq (seedling)
- AT5G05370, Cytochrome b-c1 complex, subunit 8 protein: ChIP-seq (seedling)
- AT5G05435, ncRNA: ChIP-seq (seedling)
- AT5G05480, Peptide-N4-(N-acetyl-beta-glucosaminyl)asparagine amidase A protein: ChIP-seq (seedling)
- AT5G05510, Mad3/BUB1 homology region 1: ChIP-seq (seedling)
- NFXL2 (AT5G05660), NF-X1-type zinc finger protein NFXL2: ChIP-seq (seedling)
- DFB (AT5G05980), DHFS-FPGS homolog B: ChIP-seq (seedling)
- MYB33 (AT5G06100), myb domain protein 33: ChIP-seq (seedling)
- AT5G06220, LETM1-like protein: ChIP-seq (seedling)
- AT5G06350, ARM repeat superfamily protein: ChIP-seq (seedling)
- NF-YA10 (AT5G06510), nuclear factor Y, subunit A10: ChIP-seq (seedling)
- AT5G06660, transmembrane/coiled-coil protein (Protein of unknown function DUF106, transmembrane): ChIP-seq (seedling)
- AT5G06810, transcription termination factor family protein: ChIP-seq (seedling)
- AT5G06865, ncRNA: ChIP-seq (seedling)
- ST2A (AT5G07010), sulfotransferase 2A: ChIP-seq (seedling)
- AT5G07090, Ribosomal protein S4 (RPS4A) family protein: ChIP-seq (seedling)
- BON2 (AT5G07300), Calcium-dependent phospholipid-binding Copine family protein: ChIP-seq (seedling)
- AT5G07590, Transducin/WD40 repeat-like superfamily protein: ChIP-seq (seedling)
- AT5G07860, HXXXD-type acyl-transferase family protein: ChIP-seq (seedling)
- AT5G08390, Transducin/WD40 repeat-like superfamily protein: ChIP-seq (seedling)
- AT5G08460, GDSL-like Lipase/Acylhydrolase superfamily protein: ChIP-seq (seedling)
- AT5G08580, Calcium-binding EF hand family protein: ChIP-seq (seedling)
- AT5G09445, uncharacterized protein: ChIP-seq (seedling)
- EMB2107 (AT5G09900), 26S proteasome regulatory subunit, putative (RPN5): ChIP-seq (seedling)
- AT5G10310, EPIDERMAL PATTERNING FACTOR-like protein: ChIP-seq (seedling)
- AT5G10620, methyltransferase: ChIP-seq (seedling)
- AT5G10740, Protein phosphatase 2C family protein: ChIP-seq (seedling)
- AT5G10745, uncharacterized protein: ChIP-seq (seedling)
- AT5G10820, Major facilitator superfamily protein: ChIP-seq (seedling)
- EMP1 (AT5G10840), Endomembrane protein 70 protein family: ChIP-seq (seedling)
- AT5G10880, tRNA synthetase-related / tRNA ligase-like protein: ChIP-seq (seedling)
- UAP56a (AT5G11170), DEAD/DEAH box RNA helicase family protein: ChIP-seq (seedling)
- UAP56b (AT5G11200), DEAD/DEAH box RNA helicase family protein: ChIP-seq (seedling)
- OCP3 (AT5G11270), overexpressor of cationic peroxidase 3: ChIP-seq (seedling)
- AT5G11330, FAD/NAD(P)-binding oxidoreductase family protein: ChIP-seq (seedling)
- NOXY2 (AT5G11630), uncharacterized protein: ChIP-seq (seedling)
- AT5G11810, rhomboid family protein: ChIP-seq (seedling)
- cwINV6 (AT5G11920), 6-&1-fructan exohydrolase: ChIP-seq (seedling)
- AT5G12010, nuclease: ChIP-seq (seedling)
- AT5G12150, Rho GTPase activation protein (RhoGAP) with PH domain-containing protein: ChIP-seq (seedling)
- DiT1 (AT5G12860), dicarboxylate transporter 1: ChIP-seq (seedling)
- AT5G13260, myosin: ChIP-seq (seedling)
- AAC2 (AT5G13490), ADP/ATP carrier 2: ChIP-seq (seedling)
- AT5G13780, Acyl-CoA N-acyltransferases (NAT) superfamily protein: ChIP-seq (seedling)
- AT5G13890, plant viral-response family protein (DUF716): ChIP-seq (seedling)
- COP13 (AT5G14250), Proteasome component (PCI) domain protein: ChIP-seq (seedling)
- AT5G14880, Potassium transporter family protein: ChIP-seq (seedling)
- BNQ2 (AT5G15160), BANQUO 2: ChIP-seq (seedling)
- AT5G15500, Ankyrin repeat family protein: ChIP-seq (seedling)
- AT5G15790, RING/U-box superfamily protein: ChIP-seq (seedling)
- AT5G15802, chaperone: ChIP-seq (seedling)
- AT5G15810, tRNA (guanine(26)-N(2))-dimethyltransferase: ChIP-seq (seedling)
- TIC40 (AT5G16620), hydroxyproline-rich glycoprotein family protein: ChIP-seq (seedling)
- SYP21 (AT5G16830), syntaxin of plants 21: ChIP-seq (seedling)
- AT5G17070, serine/threonine-protein phosphatase 4 regulatory subunit-like protein: ChIP-seq (seedling)
- AT5G17160, aspartic/glutamic acid-rich protein: ChIP-seq (seedling)
- TRP1 (AT5G17990), tryptophan biosynthesis 1: ChIP-seq (seedling)
- SAUR20 (AT5G18020), SAUR-like auxin-responsive protein family: ChIP-seq (seedling)
- AT5G18030, SAUR-like auxin-responsive protein family: ChIP-seq (seedling)
- APRL7 (AT5G18120), APR-like 7: ChIP-seq (seedling)
- NUFIP (AT5G18440), GATA zinc finger protein: ChIP-seq (seedling)
- AT5G18780, F-box/RNI-like superfamily protein: ChIP-seq (seedling)
- AT5G18840, Major facilitator superfamily protein: ChIP-seq (seedling)
- AT5G18950, Tetratricopeptide repeat (TPR)-like superfamily protein: ChIP-seq (seedling)
- FRS12 (AT5G18960), FAR1-related sequence 12: ChIP-seq (seedling)
- MPK16 (AT5G19010), mitogen-activated protein kinase 16: ChIP-seq (seedling)
- AT5G19050, alpha/beta-Hydrolases superfamily protein: ChIP-seq (seedling)
- STT3A (AT5G19690), staurosporin and temperature sensitive 3-like A: ChIP-seq (seedling)
- AT5G19875, uncharacterized protein: ChIP-seq (seedling)
- AT5G20670, DUF1677 family protein (DUF1677): ChIP-seq (seedling)
- AO1 (AT5G20960), aldehyde oxidase 1: ChIP-seq (seedling)
- NdhU (AT5G21430), Chaperone DnaJ-domain superfamily protein: ChIP-seq (seedling)
- DPB2 (AT5G22110), DNA polymerase epsilon subunit B2: ChIP-seq (seedling)
- RIN1 (AT5G22330), P-loop containing nucleoside triphosphate hydrolases superfamily protein: ChIP-seq (seedling)
- AT5G22340, NF-kappa-B inhibitor-like protein: ChIP-seq (seedling)
- AT5G22460, alpha/beta-Hydrolases superfamily protein: ChIP-seq (seedling)
- AT5G22608, uncharacterized protein: ChIP-seq (seedling)
- AT5G22730, F-box/RNI-like/FBD-like domains-containing protein: ChIP-seq (seedling)
- RAD5 (AT5G22750), DNA/RNA helicase protein: ChIP-seq (seedling)
- MYB37 (AT5G23000), myb domain protein 37: ChIP-seq (seedling)
- CDF1 (AT5G23040), cell growth defect factor-like protein (DUF3353): ChIP-seq (seedling)
- AT5G23340, RNI-like superfamily protein: ChIP-seq (seedling)
- HMGB6 (AT5G23420), high-mobility group box 6: ChIP-seq (seedling)
- AT5G23700, coiled-coil protein: ChIP-seq (seedling)
- AAP7 (AT5G23810), amino acid permease 7: ChIP-seq (seedling)
- AT5G23820, MD-2-related lipid recognition domain-containing protein: ChIP-seq (seedling)
- AT5G23830, MD-2-related lipid recognition domain-containing protein: ChIP-seq (seedling)
- AT5G24040, F-box SKIP23-like protein (DUF295): ChIP-seq (seedling)
- SQP2 (AT5G24140), squalene monooxygenase 2: ChIP-seq (seedling)
- AT5G24155, FAD/NAD(P)-binding oxidoreductase family protein: ChIP-seq (seedling)
- AT5G24313, uncharacterized protein: ChIP-seq (seedling)
- PTAC7 (AT5G24314), plastid transcriptionally active7: ChIP-seq (seedling)
- LSU2 (AT5G24660), response to low sulfur 2: ChIP-seq (seedling)
- CYP71A14 (AT5G24960), cytochrome P450, family 71, subfamily A, polypeptide 14: ChIP-seq (seedling)
- AT5G25265, Hyp O-arabinosyltransferase-like protein: ChIP-seq (seedling)
- AT5G25790, Tesmin/TSO1-like CXC domain-containing protein: ChIP-seq (seedling)
- SHM2 (AT5G26780), serine hydroxymethyltransferase 2: ChIP-seq (seedling)
- AT5G27020, uncharacterized protein: ChIP-seq (seedling)
- DEG14 (AT5G27660), Trypsin family protein with PDZ domain-containing protein: ChIP-seq (seedling)
- AT5G27890, uncharacterized protein: ChIP-seq (seedling)
- AT5G27980, Seed maturation protein: ChIP-seq (seedling)
- AT5G28040, DNA-binding storekeeper protein-related transcriptional regulator: ChIP-seq (seedling)
- AT5G28740, Tetratricopeptide repeat (TPR)-like superfamily protein: ChIP-seq (seedling)
- AT5G35995, F-box/RNI-like superfamily protein: ChIP-seq (seedling)
- AT5G36002, ncRNA: ChIP-seq (seedling)
- AT5G36160, Tyrosine transaminase family protein: ChIP-seq (seedling)
- AT5G36230, ARM repeat superfamily protein: ChIP-seq (seedling)
- SEF (AT5G37055), HIT-type Zinc finger family protein: ChIP-seq (seedling)
- EMB1467 (AT5G37510), NADH-ubiquinone dehydrogenase: ChIP-seq (seedling)
- AT5G37980, Zinc-binding dehydrogenase family protein: ChIP-seq (seedling)
- AT5G38040, UDP-Glycosyltransferase superfamily protein: ChIP-seq (seedling)
- AT5G38240, Protein kinase family protein: ChIP-seq (seedling)
- AT5G38300, homeobox Hox-B3-like protein: ChIP-seq (seedling)
- AT5G38550, Mannose-binding lectin superfamily protein: ChIP-seq (seedling)
- AT5G38700, cotton fiber protein: ChIP-seq (seedling)
- AT5G38940, RmlC-like cupins superfamily protein: ChIP-seq (seedling)
- AT5G39020, Malectin/receptor-like protein kinase family protein: ChIP-seq (seedling)
- AT5G39030, Protein kinase superfamily protein: ChIP-seq (seedling)
- AT5G39240, transcription factor UPBEAT-like protein: ChIP-seq (seedling)
- AT5G39580, Peroxidase superfamily protein: ChIP-seq (seedling)
- AT5G39670, Calcium-binding EF-hand family protein: ChIP-seq (seedling)
- AIG2L (AT5G39720), avirulence induced protein 2 like protein: ChIP-seq (seedling)
- AT5G40190, RNA ligase/cyclic nucleotide phosphodiesterase family protein: ChIP-seq (seedling)
- ERA1 (AT5G40280), Prenyltransferase family protein: ChIP-seq (seedling)
- AT5G40400, Pentatricopeptide repeat (PPR) superfamily protein: ChIP-seq (seedling)
- EMB3012 (AT5G40480), embryo defective 3012: ChIP-seq (seedling)
- AT5G40510, Sucrase/ferredoxin-like family protein: ChIP-seq (seedling)
- PBB2 (AT5G40580), 20S proteasome beta subunit PBB2: ChIP-seq (seedling)
- AT5G40880, WD-40 repeat family protein / zfwd3 protein (ZFWD3): ChIP-seq (seedling)
- AT5G41170, Pentatricopeptide repeat (PPR-like) superfamily protein: ChIP-seq (seedling)
- AT5G41270, RNase P Rpr2/Rpp21 subunit domain protein: ChIP-seq (seedling)
- AT5G41640, hypothetical protein (DUF626): ChIP-seq (seedling)
- AT5G41650, Lactoylglutathione lyase / glyoxalase I family protein: ChIP-seq (seedling)
- AT5G41770, crooked neck protein, putative / cell cycle protein: ChIP-seq (seedling)
- AT5G42610, calcium uniporter (DUF607): ChIP-seq (seedling)
- AT5G43100, Eukaryotic aspartyl protease family protein: ChIP-seq (seedling)
- TAF4 (AT5G43130), TBP-associated factor 4: ChIP-seq (seedling)
- AT5G43140, Peroxisomal membrane 22 kDa (Mpv17/PMP22) family protein: ChIP-seq (seedling)
- ZF3 (AT5G43170), zinc-finger protein 3: ChIP-seq (seedling)
- AT5G44320, Eukaryotic translation initiation factor 3 subunit 7 (eIF-3): ChIP-seq (seedling)
- AT5G44390, FAD-binding Berberine family protein: ChIP-seq (seedling)
- AT5G45020, Glutathione S-transferase family protein: ChIP-seq (seedling)
- AT5G45440, P-loop containing nucleoside triphosphate hydrolases superfamily protein: ChIP-seq (seedling)
- AT5G45720, AAA-type ATPase family protein: ChIP-seq (seedling)
- AT5G45730, Cysteine/Histidine-rich C1 domain family protein: ChIP-seq (seedling)
- AT5G46150, LEM3 (ligand-effect modulator 3) family protein / CDC50 family protein: ChIP-seq (seedling)
- MCM3 (AT5G46280), Minichromosome maintenance (MCM2/3/5) family protein: ChIP-seq (seedling)
- AT5G46420, 16S rRNA processing protein RimM family: ChIP-seq (seedling)
- bHLH071 (AT5G46690), beta HLH protein 71: ChIP-seq (seedling)
- BOU (AT5G46800), Mitochondrial substrate carrier family protein: ChIP-seq (seedling)
- AT5G46810, carboxyl-terminal proteinase-like protein, putative (DUF239): ChIP-seq (seedling)
- AT5G47030, ATPase, F1 complex, delta/epsilon subunit: ChIP-seq (seedling)
- PGLP2 (AT5G47760), 2-phosphoglycolate phosphatase 2: ChIP-seq (seedling)
- AT5G48205, zinc ion binding protein: ChIP-seq (seedling)
- AT5G48290, Heavy metal transport/detoxification superfamily protein: ChIP-seq (seedling)
- ADG1 (AT5G48300), ADP glucose pyrophosphorylase 1: ChIP-seq (seedling)
- AT5G48560, basic helix-loop-helix (bHLH) DNA-binding superfamily protein: ChIP-seq (seedling)
- AT5G48657, defense protein-like protein: ChIP-seq (seedling)
- GEX2 (AT5G49150), gamete expressed 2: ChIP-seq (seedling)
- AT5G49152, ncRNA: ChIP-seq (seedling)
- SHV2 (AT5G49270), COBRA-like extracellular glycosyl-phosphatidyl inositol-anchored protein family: ChIP-seq (seedling)
- AT5G49640, uncharacterized protein: ChIP-seq (seedling)
- TIM8 (AT5G50810), translocase inner membrane subunit 8: ChIP-seq (seedling)
- AT5G50890, alpha/beta-Hydrolases superfamily protein: ChIP-seq (seedling)
- AT5G51140, Pseudouridine synthase family protein: ChIP-seq (seedling)
- AT5G51160, Ankyrin repeat family protein: ChIP-seq (seedling)
- AT5G51190, Integrase-type DNA-binding superfamily protein: ChIP-seq (seedling)
- AT5G51370, RNI-like superfamily protein: ChIP-seq (seedling)
- AT5G51770, Protein kinase superfamily protein: ChIP-seq (seedling)
- AT5G51780, basic helix-loop-helix (bHLH) DNA-binding superfamily protein: ChIP-seq (seedling)
- AT5G51790, basic helix-loop-helix (bHLH) DNA-binding superfamily protein: ChIP-seq (seedling)
- AT5G52180, transmembrane protein 161AB protein: ChIP-seq (seedling)
- AT5G52930, hypothetical protein (DUF295): ChIP-seq (seedling)
- FTSH11 (AT5G53170), FTSH protease 11: ChIP-seq (seedling)
- AT5G53270, Seed maturation protein: ChIP-seq (seedling)
- PLR1 (AT5G53580), NAD(P)-linked oxidoreductase superfamily protein: ChIP-seq (seedling)
- GRF7 (AT5G53660), growth-regulating factor 7: ChIP-seq (seedling)
- AT5G53850, haloacid dehalogenase-like hydrolase family protein: ChIP-seq (seedling)
- emb2737 (AT5G53860), embryo defective 2737: ChIP-seq (seedling)
- AT5G54030, Cysteine/Histidine-rich C1 domain family protein: ChIP-seq (seedling)
- AT5G54050, Cysteine/Histidine-rich C1 domain family protein: ChIP-seq (seedling)
- U3D (AT5G54075), ncRNA: ChIP-seq (seedling)
- PDC2 (AT5G54960), pyruvate decarboxylase-2: ChIP-seq (seedling)
- AT5G54970, uncharacterized protein: ChIP-seq (seedling)
- IAMT1 (AT5G55250), IAA carboxylmethyltransferase 1: ChIP-seq (seedling)
- AT5G55350, MBOAT (membrane bound O-acyl transferase) family protein: ChIP-seq (seedling)
- CRR21 (AT5G55740), Tetratricopeptide repeat (TPR)-like superfamily protein: ChIP-seq (seedling)
- HSP81-2 (AT5G56030), heat shock protein 81-2: ChIP-seq (seedling)
- TEX1 (AT5G56130), Transducin/WD40 repeat-like superfamily protein: ChIP-seq (seedling)
- AT5G56140, RNA-binding KH domain-containing protein: ChIP-seq (seedling)
- AT5G56770, transcription repressor-like protein: ChIP-seq (seedling)
- MT1B (AT5G56795), metallothionein 1B: ChIP-seq (seedling)
- AT5G57120, nucleolar/coiled-body phosphoprotein: ChIP-seq (seedling)
- ATLIG4 (AT5G57160), DNA ligase IV: ChIP-seq (seedling)
- AT5G57760, uncharacterized protein: ChIP-seq (seedling)
- AT5G57770, auxin canalization protein (DUF828): ChIP-seq (seedling)
- MPS1 (AT5G57880), multipolar spindle 1: ChIP-seq (seedling)
- TTL (AT5G58220), transthyretin-like protein: ChIP-seq (seedling)
- FHIT (AT5G58240), FRAGILE HISTIDINE TRIAD: ChIP-seq (seedling)
- AT5G58480, O-Glycosyl hydrolases family 17 protein: ChIP-seq (seedling)
- AT5G59400, PGR5-like A protein: ChIP-seq (seedling)
- ZEU1 (AT5G59440), P-loop containing nucleoside triphosphate hydrolases superfamily protein: ChIP-seq (seedling)
- ADF4 (AT5G59890), actin depolymerizing factor 4: ChIP-seq (seedling)
- AT5G60030, uncharacterized protein: ChIP-seq (seedling)
- AT5G60142, AP2/B3-like transcriptional factor family protein: ChIP-seq (seedling)
- AT5G60150, uncharacterized protein: ChIP-seq (seedling)
- AT5G60250, zinc finger (C3HC4-type RING finger) family protein: ChIP-seq (seedling)
- AT5G60290, uncharacterized protein: ChIP-seq (seedling)
- AT5G60460, Preprotein translocase Sec, Sec61-beta subunit protein: ChIP-seq (seedling)
- AT5G60610, F-box/RNI-like superfamily protein: ChIP-seq (seedling)
- AT5G61830, NAD(P)-binding Rossmann-fold superfamily protein: ChIP-seq (seedling)
- AT5G61950, Ubiquitin carboxyl-terminal hydrolase-related protein: ChIP-seq (seedling)
- IQD23 (AT5G62070), IQ-domain 23: ChIP-seq (seedling)
- GSTU9 (AT5G62480), glutathione S-transferase tau 9: ChIP-seq (seedling)
- AT5G62660, F-box and associated interaction domains-containing protein: ChIP-seq (seedling)
- AT5G62820, Uncharacterized protein family (UPF0497): ChIP-seq (seedling)
- AT5G62865, uncharacterized protein: ChIP-seq (seedling)
- AT5G63020, Disease resistance protein (CC-NBS-LRR class) family: ChIP-seq (seedling)
- PAP29 (AT5G63140), purple acid phosphatase 29: ChIP-seq (seedling)
- NDPK2 (AT5G63310), nucleoside diphosphate kinase 2: ChIP-seq (seedling)
- AT5G63380, AMP-dependent synthetase and ligase family protein: ChIP-seq (seedling)
- AT5G63480, mediator of RNA polymerase II transcription subunit: ChIP-seq (seedling)
- AT5G63700, zinc ion binding / DNA binding protein: ChIP-seq (seedling)
- TOP3A (AT5G63920), topoisomerase 3alpha: ChIP-seq (seedling)
- AT5G63960, DNA polymerase delta subunit 1: ChIP-seq (seedling)
- AT5G64090, hyccin: ChIP-seq (seedling)
- AT5G64420, DNA polymerase V family: ChIP-seq (seedling)
- AT5G64600, O-fucosyltransferase family protein: ChIP-seq (seedling)
- RABH1a (AT5G64990), RAB GTPase homolog H1A: ChIP-seq (seedling)
- AT5G65490, suppressor-like protein: ChIP-seq (seedling)
- AT5G66005, uncharacterized protein: ChIP-seq (seedling)
- AT5G66090, cell wall integrity/stress response component: ChIP-seq (seedling)
- LARP1b (AT5G66100), winged-helix DNA-binding transcription factor family protein: ChIP-seq (seedling)
- PAD2 (AT5G66140), proteasome alpha subunit D2: ChIP-seq (seedling)
- DGL1 (AT5G66680), dolichyl-diphosphooligosaccharide-protein glycosyltransferase 48kDa subunit family protein: ChIP-seq (seedling)
- CHR1 (AT5G66750), chromatin remodeling 1: ChIP-seq (seedling)
- ICU2 (AT5G67100), DNA-directed DNA polymerase: ChIP-seq (seedling)
- DG1 (AT5G67570), Tetratricopeptide repeat (TPR)-like superfamily protein: ChIP-seq (seedling)
- AT2G19410, U-box domain-containing protein kinase family protein: ChIP-seq (seedling), FunTFBS, motif, motif_DGF (root non hair)
- AT1G11410, S-locus lectin protein kinase family protein: ChIP-seq (seedling), motif
- AT1G29025, Calcium-binding EF-hand family protein: ChIP-seq (seedling), motif
- PAB1 (AT1G34140), poly(A) binding protein 1: ChIP-seq (seedling), motif
- AT1G54500, Rubredoxin-like superfamily protein: ChIP-seq (seedling), motif
- CRCK3 (AT2G11520), calmodulin-binding receptor-like cytoplasmic kinase 3: ChIP-seq (seedling), motif
- ARAD1 (AT2G35100), Exostosin family protein: ChIP-seq (seedling), motif
- AT3G08840, D-alanine-D-alanine ligase family: ChIP-seq (seedling), motif
- AT3G45700, Major facilitator superfamily protein: ChIP-seq (seedling), motif
- AT4G09580, SNARE associated Golgi protein family: ChIP-seq (seedling), motif
- AT5G08510, Pentatricopeptide repeat (PPR) superfamily protein: ChIP-seq (seedling), motif
- AT5G28350, Quinoprotein amine dehydrogenase, beta chain-like; RIC1-like guanyl-nucleotide exchange factor: ChIP-seq (seedling), motif
- bZIP43 (AT5G38800), basic leucine-zipper 43: ChIP-seq (seedling), motif
- AT5G59660, Leucine-rich repeat protein kinase family protein: ChIP-seq (seedling), motif
- APO3 (AT5G61930), APO RNA-binding protein (DUF794): ChIP-seq (seedling), motif
- AT5G61940, Ubiquitin carboxyl-terminal hydrolase-related protein: ChIP-seq (seedling), motif
- AT1G72250, Di-glucose binding protein with Kinesin motor domain-containing protein: ChIP-seq (seedling), motif, motif_CE
- GDCH (AT2G35370), glycine decarboxylase complex H: ChIP-seq (seedling), motif, motif_CE
- AT3G59830, Integrin-linked protein kinase family: ChIP-seq (seedling), motif, motif_CE
- AT1G35330, RING/U-box superfamily protein: ChIP-seq (seedling), motif, motif_CE, motif_DGF (root non hair)
- GL2 (AT1G79840), HD-ZIP IV family of homeobox-leucine zipper protein with lipid-binding START domain-containing protein: ChIP-seq (seedling), motif, motif_CE, motif_DGF (seed coat)
- AT2G34620, Mitochondrial transcription termination factor family protein: ChIP-seq (seedling), motif, motif_CE, motif_DGF (seed coat)
- HR3 (AT3G50470), homolog of RPW8 3: ChIP-seq (seedling), motif, motif_CE, motif_DGF (seedling)
- AT4G26255, ncRNA: ChIP-seq (seedling), motif, motif_DGF (root)
- AT5G33300, chromosome-associated kinesin-like protein: ChIP-seq (seedling), motif, motif_DGF (seed coat)
- AT5G58790, uncharacterized protein: ChIP-seq (seedling), motif, motif_DGF (seed coat)
- AT2G35140, DCD (Development and Cell Death) domain protein: ChIP-seq (seedling), motif, motif_DGF (seedling)
- AT2G44380, Cysteine/Histidine-rich C1 domain family protein: ChIP-seq (seedling), motif, motif_DGF (seedling)
- VCS (AT3G13300), Transducin/WD40 repeat-like superfamily protein: ChIP-seq (seedling), motif, motif_DGF (seedling)
- AT5G16250, uncharacterized protein: ChIP-seq (seedling), motif, motif_DGF (seedling)

Regulon: HB-7 regulon
Regulator gene: AT2G46680, homeobox 7
